RHEA:68952: isoscopoletin + S-adenosyl-L-methionine = scoparone + S-adenosyl-L-homocysteine + H(+)

Left side:
- isoscopoletin: CHEBI:81484; formula C10H8O4, charge 0; SMILES COc1cc2oc(=O)ccc2cc1O
- S-adenosyl-L-methionine [S-adenosyl-L-methionine zwitterion]: CHEBI:59789; formula C15H23N6O5S, charge 1; SMILES C[S+](CC[C@H]([NH3+])C(=O)[O-])C[C@H]1O[C@@H](n2cnc3c(N)ncnc32)[C@H](O)[C@@H]1O
Right side:
- scoparone: CHEBI:9055; formula C11H10O4, charge 0; SMILES COc1cc2ccc(=O)oc2cc1OC
- S-adenosyl-L-homocysteine [S-adenosyl-L-homocysteine zwitterion]: CHEBI:57856; formula C14H20N6O5S, charge 0; SMILES Nc1ncnc2c1ncn2[C@@H]1O[C@H](CSCC[C@H]([NH3+])C(=O)[O-])[C@@H](O)[C@H]1O
- H(+) [hydron]: CHEBI:15378; formula H, charge 1; SMILES [H+]
Reaction SMILES (left to right): COC1=C(O)C=C2C=CC(=O)OC2=C1.C[S+](CC[C@H]([NH3+])C(=O)[O-])C[C@H]1O[C@@H](N2C=NC3=C2N=CN=C3N)[C@H](O)[C@@H]1O>>COC1=C(OC)C=C2OC(=O)C=CC2=C1.NC1=NC=NC2=C1N=CN2[C@@H]1O[C@H](CSCC[C@H]([NH3+])C(=O)[O-])[C@@H](O)[C@H]1O.[H+]
Status: approved, chemically balanced.

Literature: PMID:30934718, PMID:16717435
